MNXR151285: reaction in the MetaNetX namespace

Reaction: 2 PMF [side 1] + an electron-transfer quinol [side 1] = 2 PMF [side 2] + an electron-transfer quinone [side 1] + 2 e(-) [side 1]
Not balanced or not checked. Transport between compartments.
Compounds:
- PMF (MNXM01; mnx:PMF), H, charge 1, SMILES [H+]
- an electron-transfer quinol (MNXM162252; metacycM:ETR-Quinols), C6H2O2*4, charge 0, SMILES [*]C1=C([*])C(O)=C([*])C([*])=C1O
- an electron-transfer quinone (MNXM2824; metacycM:ETR-Quinones), C6O2*4, charge 0, SMILES [*]C1=C([*])C(=O)C([*])=C([*])C1=O
- e(-) (MNXM861; chebi:10545)

The same reaction in each source database:
- MetaCyc RXN-17661: an electron-transfer quinone [inside] + 2 H+ [outside] + 2 E- [inside] => an electron-transfer quinol [inside]
